Nicotine (part 4 of 4)
Mus musculus, Comparative Toxicogenomics Database, MeSH D009538

- Mecamylamine inhibits the reaction [Nicotine results in increased cellular senescence], in Insulin-Secreting Cells, Cell Line, Tumor (PMID 32473187)
- Nicotine results in increased cellular senescence, in Insulin-Secreting Cells, Cell Line, Tumor (PMID 32473187)
- Nifedipine inhibits the reaction [Nicotine results in increased cellular senescence], in Insulin-Secreting Cells, Cell Line, Tumor (PMID 32473187)
- ABCG1 protein affects the reaction [Nicotine results in decreased cholesterol biosynthetic process], in Thymocytes, Cells, Cultured, Intracellular Space (PMID 31629012)
- ABCG1 protein affects the reaction [Nicotine results in decreased cholesterol biosynthetic process], in Thymocytes, Cells, Cultured (PMID 31629012)
- Nicotine affects the reaction [ABCG1 protein affects cholesterol biosynthetic process], in Thymocytes, Cells, Cultured, Membranes (PMID 31629012)
- Nicotine results in decreased cholesterol biosynthetic process, in Thymus Gland, T-Lymphocytes, Regulatory, Cell Membrane (PMID 31629012)
- Nicotine results in decreased cholesterol biosynthetic process, in Thymus Gland, T-Lymphocytes, Regulatory (PMID 31629012)
- Nicotine results in decreased cholesterol biosynthetic process, in Thymus Gland, T-Lymphocytes, Regulatory, Intracellular Space (PMID 31629012)
- Nicotine results in decreased cholesterol biosynthetic process, in Thymocytes, Cells, Cultured, Intracellular Space (PMID 31629012)
- Nicotine results in decreased cholesterol biosynthetic process, in Thymocytes, Cells, Cultured (PMID 31629012)
- GJA1 protein affects the reaction [[Nicotine affects cholesterol metabolic process] which results in increased abundance of Cholesterol], in Serum (PMID 36720419)
- GJA1 protein affects the reaction [[Nicotine affects cholesterol metabolic process] which results in increased abundance of Cholesterol, LDL], in Serum (PMID 36720419)
- Nicotine affects cholesterol metabolic process, in Serum (PMID 36720419)
- [Nicotine affects cholesterol metabolic process] which results in decreased abundance of Cholesterol, HDL, in Serum (PMID 36720419)
- [Nicotine affects cholesterol metabolic process] which results in increased abundance of Cholesterol, in Serum (PMID 36720419)
- [Nicotine affects cholesterol metabolic process] which results in increased abundance of Cholesterol, LDL, in Serum (PMID 36720419)
- Nicotine results in increased detection of oxidative stress, in Peritoneum, Macrophages (PMID 19778253)
- [Nicotine results in increased detection of oxidative stress] which results in decreased abundance of Glutathione, in Peritoneum, Macrophages (PMID 19778253)
- [Nicotine results in increased detection of oxidative stress] which results in increased abundance of Glutathione Disulfide, in Peritoneum, Macrophages (PMID 19778253)
- [Nicotine results in increased detection of oxidative stress] which results in increased lipid oxidation, in Peritoneum, Macrophages (PMID 19778253)
- [Nicotine results in increased detection of oxidative stress] which results in increased protein oxidation, in Peritoneum, Macrophages (PMID 19778253)
- [Nicotine results in increased detection of oxidative stress] which results in increased superoxide anion generation, in Peritoneum, Macrophages (PMID 19778253)
- Nicotine results in increased dopamine metabolic process, in Brain (PMID 31945395)
- [Nicotine results in increased dopamine metabolic process] which results in increased abundance of Dopamine, in Brain, Extracellular Space (PMID 31945395)
- [Bungarotoxins binds to and results in decreased activity of CHRNA7 protein] inhibits the reaction [Nicotine results in increased excitatory postsynaptic potential], in Amygdala, Neurons (PMID 18272879)
- [Dihydro-beta-Erythroidine binds to and results in decreased activity of [CHRNA4 protein binds to CHRNB2 protein]] inhibits the reaction [Nicotine results in increased excitatory postsynaptic potential], in Amygdala, Neurons (PMID 18272879)
- Mecamylamine inhibits the reaction [Nicotine results in increased excitatory postsynaptic potential], in Amygdala, Neurons (PMID 18272879)
- Nicotine results in increased excitatory postsynaptic potential, in Vas Deferens (PMID 11566509)
- Nicotine results in increased excitatory postsynaptic potential, in Amygdala, Neurons (PMID 18272879)
- Nicotine deficiency results in increased exploration behavior (PMID 27126842)
- Nicotine affects glutathione metabolic process, in Liver (PMID 19778253)
- Nicotine affects glutathione metabolic process, in Spleen (PMID 19778253)
- [Nicotine affects glutathione metabolic process] which results in decreased abundance of Glutathione, in Liver (PMID 19778253)
- [Nicotine affects glutathione metabolic process] which results in decreased abundance of Glutathione, in Spleen (PMID 19778253)
- Nicotine results in decreased glutathione peroxidase activity, in Peritoneum, Macrophages (PMID 19778253)
- Nicotine deficiency results in increased grooming behavior (PMID 27126842)
- Nicotine results in decreased heart contraction, in Embryonic Stem Cells, Cells, Cultured (PMID 31507073)
- LMK-235 inhibits the reaction [Nicotine affects histone H3-K9 acetylation], in Leydig Cells, Cell Line, Tumor (PMID 31846720)
- Nicotine affects histone H3-K9 acetylation, in Leydig Cells, Cell Line, Tumor (PMID 31846720)
- Nicotine results in increased hypermethylation of CpG island, in Spermatozoa (PMID 33640489)
- Nicotine results in increased hypermethylation of CpG island, in Liver (PMID 33640489)
- Nicotine results in increased hypermethylation of CpG island, in Hepatic Stellate Cells (PMID 33640489)
- [Nicotine results in increased hypermethylation of CpG island] which results in increased methylation of MIR15B gene, in Spermatozoa (PMID 33640489)
- [Nicotine results in increased hypermethylation of CpG island] which results in increased methylation of MIR15B gene, in Liver (PMID 33640489)
- [Nicotine results in increased hypermethylation of CpG island] which results in increased methylation of MIR15B gene, in Hepatic Stellate Cells (PMID 33640489)
- Nicotine promotes the reaction [Carbon Tetrachloride results in increased inflammatory response], in Liver (PMID 33640489)
- Nicotine inhibits the reaction [Morphine results in decreased intestinal motility], in Feces (PMID 27068812)
- Nicotine results in decreased intestinal motility, in Feces (PMID 27068812)
- ITGB2 protein affects the reaction [Nicotine results in increased leukocyte tethering or rolling], in Brain, Cerebral Veins (PMID 9413272)
- Mecamylamine inhibits the reaction [Nicotine results in increased leukocyte tethering or rolling], in Brain, Cerebral Veins (PMID 9413272)
- Nicotine results in increased leukocyte tethering or rolling, in Brain, Cerebral Veins (PMID 9413272)
- SELP protein affects the reaction [Nicotine results in increased leukocyte tethering or rolling], in Brain, Cerebral Veins (PMID 9413272)
- Nicotine results in decreased Leydig cell differentiation, in Seminiferous Tubules (PMID 30896085)
- royal jelly inhibits the reaction [Nicotine results in decreased Leydig cell differentiation], in Seminiferous Tubules (PMID 30896085)
- Nicotine inhibits the reaction [[Carbon Tetrachloride affects lipid catabolic process] which results in increased abundance of Malondialdehyde], in Liver (PMID 35411647)
- Nicotine results in increased lipid catabolic process, in Testis (PMID 30896085)
- royal jelly inhibits the reaction [Nicotine results in increased lipid catabolic process], in Testis (PMID 30896085)
- Nicotine results in increased lipid droplet formation, in 3T3-L1 Cells (PMID 31622651, 32512034)
- Nicotine analog affects locomotion involved in locomotory behavior (PMID 11708903)
- Nicotine results in decreased MAPK cascade, in Cerebral Cortex (PMID 17135361)
- Nicotine results in decreased MAPK cascade, in Hippocampus (PMID 17135361)
- Nicotine results in increased MAPK cascade, in Lung, Epithelial Cells, Cell Line (PMID 15574422)
- Nicotine results in increased MAPK cascade, in Kidney (PMID 21511693)
- Nicotine results in increased MAPK cascade, in Kidney Tubules, Proximal, Cells, Cultured (PMID 21511693)
- Nicotine results in decreased meiotic cell cycle, in Testis (PMID 30896085)
- royal jelly inhibits the reaction [Nicotine results in decreased meiotic cell cycle], in Testis (PMID 30896085)
- [Morphine results in increased susceptibility to Nicotine] which results in increased membrane depolarization, in Ileum, Myenteric Plexus, Neurons (PMID 27068812)
- ARVCF gene mutant form inhibits the reaction [Nicotine results in decreased memory] (PMID 38025780)
- Nicotine results in decreased memory (PMID 38025780)
- Nicotine affects microglial cell activation, in Dentate Gyrus, Microglia (PMID 30693975)
- Nicotine results in increased modulation by symbiont of host neurotransmitter secretion, in Feces (PMID 29035044)
- [Nicotine results in increased modulation by symbiont of host neurotransmitter secretion] which affects the abundance of Glycine, in Feces (PMID 29035044)
- [Nicotine results in increased modulation by symbiont of host neurotransmitter secretion] which affects the abundance of Neurotransmitter Agents, in Feces (PMID 29035044)
- [Nicotine results in increased modulation by symbiont of host neurotransmitter secretion] which results in increased abundance of gamma-Aminobutyric Acid, in Feces (PMID 29035044)
- [Nicotine results in increased abundance of alpha-ketoisocaproic acid] which results in increased modulation by symbiont of host process, in Feces (PMID 29035044)
- [Nicotine results in increased abundance of Pyrrolidonecarboxylic Acid] which results in increased modulation by symbiont of host process, in Feces (PMID 29035044)
- [Nicotine results in increased abundance of Uric Acid] which results in increased modulation by symbiont of host process, in Feces (PMID 29035044)
- [Nicotine results in increased abundance of xanthurenic acid] which results in increased modulation by symbiont of host process, in Feces (PMID 29035044)
- Nicotine results in increased negative regulation of CD4-positive, alpha-beta T cell differentiation, in Thymus Gland (PMID 30605750)
- 3-methyladenine inhibits the reaction [Nicotine inhibits the reaction [Dextran Sulfate results in increased negative regulation of cell population proliferation]], in Colon (PMID 31926917)
- Nicotine inhibits the reaction [Dextran Sulfate results in increased negative regulation of cell population proliferation], in Colon (PMID 31926917)
- Nicotine results in increased negative regulation of cell population proliferation, in Dentate Gyrus (PMID 30693975)
- Nicotine deficiency results in increased negative regulation of feeding behavior (PMID 27126842)
- 3-methyladenine inhibits the reaction [Nicotine inhibits the reaction [Dextran Sulfate results in increased negative regulation of multicellular organism growth]], in Body Regions (PMID 31926917)
- Nicotine inhibits the reaction [Dextran Sulfate results in increased negative regulation of multicellular organism growth], in Body Regions (PMID 31926917)
- Nicotine results in increased negative regulation of neurogenesis, in Dentate Gyrus (PMID 30693975)
- 3-methyladenine inhibits the reaction [Nicotine inhibits the reaction [Dextran Sulfate results in increased negative regulation of organ growth]], in Colon (PMID 31926917)
- Nicotine inhibits the reaction [Dextran Sulfate results in increased negative regulation of organ growth], in Colon (PMID 31926917)
- Nicotine results in increased negative regulation of organ growth, in Thymus Gland (PMID 30605750)
- Nicotine results in increased negative regulation of response to endoplasmic reticulum stress, in Pars Compacta (PMID 28082123)
- 3-methyladenine inhibits the reaction [Nicotine inhibits the reaction [Dextran Sulfate results in increased positive regulation of apoptotic process]], in Colon (PMID 31926917)
- Nicotine inhibits the reaction [Dextran Sulfate results in increased positive regulation of apoptotic process], in Colon (PMID 31926917)
- Nicotine promotes the reaction [Dextran Sulfate results in increased positive regulation of autophagosome assembly], in Colon, Intestinal Mucosa (PMID 31926917)
- Nicotine results in increased positive regulation of autophagy, in Fetus, Thymus Gland (PMID 30605750)
- decabromobiphenyl ether inhibits the reaction [Nicotine results in increased positive regulation of behavior] (PMID 25194327)
- Nicotine results in increased positive regulation of behavior (PMID 25194327)
- Nicotine promotes the reaction [Quartz results in increased positive regulation of cardiac epithelial to mesenchymal transition], in Lung (PMID 36868510)
- Ketoconazole inhibits the reaction [Nicotine inhibits the reaction [1-Methyl-4-phenyl-1,2,3,6-tetrahydropyridine results in decreased positive regulation of dopamine biosynthetic process]], in Corpus Striatum (PMID 19594327)
- Ketoconazole inhibits the reaction [Nicotine inhibits the reaction [[1-Methyl-4-phenyl-1,2,3,6-tetrahydropyridine results in decreased positive regulation of dopamine biosynthetic process] which results in decreased abundance of Dopamine]], in Corpus Striatum (PMID 19594327)
- Nicotine inhibits the reaction [1-Methyl-4-phenyl-1,2,3,6-tetrahydropyridine results in decreased positive regulation of dopamine biosynthetic process], in Corpus Striatum (PMID 19594327)
- Nicotine inhibits the reaction [[1-Methyl-4-phenyl-1,2,3,6-tetrahydropyridine results in decreased positive regulation of dopamine biosynthetic process] which results in decreased abundance of Dopamine], in Corpus Striatum (PMID 19594327)
- Benztropine inhibits the reaction [Nicotine results in increased positive regulation of locomotion involved in locomotory behavior] (PMID 31945395)
- Nicotine results in increased positive regulation of locomotion involved in locomotory behavior (PMID 31945395)
- phenothiazine inhibits the reaction [Nicotine results in increased positive regulation of locomotion involved in locomotory behavior] (PMID 31945395)
- Nicotine inhibits the reaction [Succinic Acid results in increased positive regulation of mitochondrial ATP synthesis coupled electron transport], in Brain, Mitochondria (PMID 34089800)
- Nicotine inhibits the reaction [[Succinic Acid results in increased positive regulation of mitochondrial ATP synthesis coupled electron transport] which results in increased positive regulation of mitochondrial membrane potential], in Brain, Mitochondria (PMID 34089800)
- Nicotine promotes the reaction [Calcium results in increased positive regulation of mitochondrial membrane permeability], in Mitochondria, Liver (PMID 34089800)
- Nicotine results in decreased positive regulation of multicellular organism growth, in Feces (PMID 29035044)
- Ketoconazole inhibits the reaction [Nicotine inhibits the reaction [1-Methyl-4-phenyl-1,2,3,6-tetrahydropyridine results in increased positive regulation of neuron death]], in Pars Compacta (PMID 19594327)
- Nicotine inhibits the reaction [1-Methyl-4-phenyl-1,2,3,6-tetrahydropyridine results in increased positive regulation of neuron death], in Pars Compacta (PMID 19594327)
- Nicotine promotes the reaction [Dextran Sulfate results in increased positive regulation of protein serine/threonine kinase activity], in Colon, Intestinal Mucosa (PMID 31926917)
- Bungarotoxins inhibits the reaction [Nicotine inhibits the reaction [[KNG1 protein modified form binds to and results in increased activity of BDKRB2 protein] which affects positive regulation of relaxation of smooth muscle]], in Trachea (PMID 24380835)
- Nicotine inhibits the reaction [[bradykinin, des-Arg(9)- binds to and results in increased activity of BDKRB1 protein] which affects positive regulation of relaxation of smooth muscle], in Trachea (PMID 24380835)
- Nicotine inhibits the reaction [[KNG1 protein modified form binds to and results in increased activity of BDKRB2 protein] which affects positive regulation of relaxation of smooth muscle], in Trachea (PMID 24380835)
- Nicotine inhibits the reaction [PTGS2 protein affects positive regulation of relaxation of smooth muscle], in Trachea (PMID 24380835)
- triethyl-(beta-4-stilbenoxyethyl)ammonium inhibits the reaction [Nicotine inhibits the reaction [[KNG1 protein modified form binds to and results in increased activity of BDKRB2 protein] which affects positive regulation of relaxation of smooth muscle]], in Trachea (PMID 24380835)
- Nicotine promotes the reaction [Dextran Sulfate results in increased protein lipidation involved in autophagosome assembly], in Colon, Intestinal Mucosa (PMID 31926917)
- Acetylcysteine inhibits the reaction [[Nicotine affects reactive oxygen species metabolic process] which results in increased abundance of Reactive Oxygen Species], in Insulin-Secreting Cells, Cell Line, Tumor (PMID 32473187)
- Nicotine affects reactive oxygen species metabolic process, in Insulin-Secreting Cells, Cell Line, Tumor (PMID 32473187)
- [Nicotine affects reactive oxygen species metabolic process] which results in increased abundance of Reactive Oxygen Species, in Insulin-Secreting Cells, Cell Line, Tumor (PMID 32473187)
- Nifedipine inhibits the reaction [[Nicotine affects reactive oxygen species metabolic process] which results in increased abundance of Reactive Oxygen Species], in Insulin-Secreting Cells, Cell Line, Tumor (PMID 32473187)
- Mecamylamine affects the reaction [Nicotine affects regulation of nervous system process], in Brain (PMID 17184927)
- Nicotine affects regulation of nervous system process, in Brain (PMID 17184927)
- GJA1 protein affects the reaction [Nicotine affects regulation of vascular permeability], in Lung, Arteries (PMID 36720419)
- Nicotine affects regulation of vascular permeability, in Lung, Arteries (PMID 36720419)
- Nicotine promotes the reaction [Hydrogen Peroxide results in increased response to oxidative stress], in Kidney Tubules, Proximal, Cells, Cultured (PMID 21511693)
- Nicotine results in increased response to oxidative stress, in Kidney Cortex (PMID 20685820)
- Nicotine results in increased response to oxidative stress, in Kidney (PMID 21511693)
- Nicotine results in increased response to toxic substance, in Liver (PMID 28440100)
- [Nicotine results in increased response to toxic substance] which results in increased susceptibility to Thioacetamide, in Liver (PMID 28440100)
- Nicotine deficiency results in decreased social behavior (PMID 27126842)
- Nicotine results in decreased spermatid development, in Seminiferous Tubules (PMID 30896085)
- royal jelly inhibits the reaction [Nicotine results in decreased spermatid development], in Seminiferous Tubules (PMID 30896085)
- Nicotine results in increased superoxide anion generation, in Peritoneum, Macrophages (PMID 19778253)
- [Nicotine results in increased superoxide anion generation] which results in increased abundance of Superoxides, in Peritoneum, Macrophages (PMID 19778253)
- Nicotine results in decreased superoxide dismutase activity, in Peritoneum, Macrophages (PMID 19778253)
- Nicotine results in decreased superoxide dismutase activity, in Liver (PMID 19778253)
- Nicotine results in decreased superoxide dismutase activity, in Spleen (PMID 19778253)
- Benztropine promotes the reaction [Nicotine results in increased swimming behavior] (PMID 31945395)
- Nicotine results in increased swimming behavior (PMID 31945395)
- phenothiazine inhibits the reaction [Nicotine results in increased swimming behavior] (PMID 31945395)
- ABCG1 protein affects the reaction [Nicotine results in decreased T cell differentiation], in Thymocytes, Cells, Cultured (PMID 31629012)
- Nicotine results in decreased T cell differentiation, in Thymocytes, Cells, Cultured (PMID 31629012)
- Cholesterol inhibits the reaction [Nicotine results in decreased T cell differentiation in thymus], in Thymus Gland, T-Lymphocytes, Regulatory (PMID 31629012)
- Nicotine results in decreased T cell differentiation in thymus, in Thymus Gland, T-Lymphocytes, Regulatory (PMID 31629012)
- Nicotine results in decreased testosterone biosynthetic process, in Serum (PMID 30896085)
- Nicotine results in decreased testosterone biosynthetic process, in Leydig Cells, Cell Line, Tumor (PMID 31846720)
- [Nicotine results in decreased testosterone biosynthetic process] which results in decreased abundance of Testosterone, in Leydig Cells, Cell Line, Tumor (PMID 31846720)
- royal jelly inhibits the reaction [Nicotine results in decreased testosterone biosynthetic process], in Serum (PMID 30896085)
- Vecuronium Bromide inhibits the reaction [[Nicotine results in decreased testosterone biosynthetic process] which results in decreased abundance of Testosterone], in Leydig Cells, Cell Line, Tumor (PMID 31846720)
- [1-Methyl-3-isobutylxanthine co-treated with Colforsin] inhibits the reaction [Nicotine results in increased transepithelial transport], in Trachea, Epithelium (PMID 21852683)
- [1-Methyl-3-isobutylxanthine co-treated with Colforsin] inhibits the reaction [[Nicotine results in increased transepithelial transport] which results in increased transport of Chlorides], in Trachea, Epithelium (PMID 21852683)
- [1-Methyl-3-isobutylxanthine co-treated with Colforsin] inhibits the reaction [[Nicotine results in increased transepithelial transport] which results in increased transport of Potassium], in Trachea, Epithelium (PMID 21852683)
- 2-aminoethyl diphenylborinate inhibits the reaction [Nicotine results in increased transepithelial transport], in Trachea, Epithelium (PMID 21852683)
- 2-aminoethyl diphenylborinate inhibits the reaction [[Nicotine results in increased transepithelial transport] which results in increased transport of Chlorides], in Trachea, Epithelium (PMID 21852683)
- 2-aminoethyl diphenylborinate inhibits the reaction [[Nicotine results in increased transepithelial transport] which results in increased transport of Potassium], in Trachea, Epithelium (PMID 21852683)
- 4,4'-Diisothiocyanostilbene-2,2'-Disulfonic Acid inhibits the reaction [Nicotine results in increased transepithelial transport], in Trachea, Epithelium (PMID 21852683)
- 4,4'-Diisothiocyanostilbene-2,2'-Disulfonic Acid inhibits the reaction [[Nicotine results in increased transepithelial transport] which results in increased transport of Chlorides], in Trachea, Epithelium (PMID 21852683)
- 4,4'-Diisothiocyanostilbene-2,2'-Disulfonic Acid inhibits the reaction [[Nicotine results in increased transepithelial transport] which results in increased transport of Potassium], in Trachea, Epithelium (PMID 21852683)
- 5-nitro-2-(3-phenylpropylamino)benzoic acid inhibits the reaction [Nicotine results in increased transepithelial transport], in Trachea, Epithelium (PMID 21852683)
- 5-nitro-2-(3-phenylpropylamino)benzoic acid inhibits the reaction [[Nicotine results in increased transepithelial transport] which results in increased transport of Chlorides], in Trachea, Epithelium (PMID 21852683)
- 5-nitro-2-(3-phenylpropylamino)benzoic acid inhibits the reaction [[Nicotine results in increased transepithelial transport] which results in increased transport of Potassium], in Trachea, Epithelium (PMID 21852683)
- barium chloride inhibits the reaction [Nicotine results in increased transepithelial transport], in Trachea, Epithelium (PMID 21852683)
- barium chloride inhibits the reaction [[Nicotine results in increased transepithelial transport] which results in increased transport of Chlorides], in Trachea, Epithelium (PMID 21852683)
- barium chloride inhibits the reaction [[Nicotine results in increased transepithelial transport] which results in increased transport of Potassium], in Trachea, Epithelium (PMID 21852683)
- Bumetanide inhibits the reaction [Nicotine results in increased transepithelial transport], in Trachea, Epithelium (PMID 21852683)
- Bumetanide inhibits the reaction [[Nicotine results in increased transepithelial transport] which results in increased transport of Chlorides], in Trachea, Epithelium (PMID 21852683)
- Bumetanide inhibits the reaction [[Nicotine results in increased transepithelial transport] which results in increased transport of Potassium], in Trachea, Epithelium (PMID 21852683)
- Calcimycin inhibits the reaction [Nicotine results in increased transepithelial transport], in Trachea, Epithelium (PMID 21852683)
- Calcimycin inhibits the reaction [[Nicotine results in increased transepithelial transport] which results in increased transport of Chlorides], in Trachea, Epithelium (PMID 21852683)
- Calcimycin inhibits the reaction [[Nicotine results in increased transepithelial transport] which results in increased transport of Potassium], in Trachea, Epithelium (PMID 21852683)
- Mecamylamine inhibits the reaction [Nicotine results in increased transepithelial transport], in Trachea, Epithelium (PMID 21852683)
- Mecamylamine inhibits the reaction [[Nicotine results in increased transepithelial transport] which results in increased transport of Chlorides], in Trachea, Epithelium (PMID 21852683)
- Mecamylamine inhibits the reaction [[Nicotine results in increased transepithelial transport] which results in increased transport of Potassium], in Trachea, Epithelium (PMID 21852683)
- methyllycaconitine inhibits the reaction [Nicotine results in increased transepithelial transport], in Trachea, Epithelium (PMID 21852683)
- methyllycaconitine inhibits the reaction [[Nicotine results in increased transepithelial transport] which results in increased transport of Chlorides], in Trachea, Epithelium (PMID 21852683)
- methyllycaconitine inhibits the reaction [[Nicotine results in increased transepithelial transport] which results in increased transport of Potassium], in Trachea, Epithelium (PMID 21852683)
- Nicotine results in increased transepithelial transport, in Trachea, Epithelium (PMID 21852683)
- [Nicotine results in increased transepithelial transport] which results in increased transport of Chlorides, in Trachea, Epithelium (PMID 21852683)
- [Nicotine results in increased transepithelial transport] which results in increased transport of Potassium, in Trachea, Epithelium (PMID 21852683)
- GJA1 protein affects the reaction [[Nicotine affects triglyceride metabolic process] which results in increased abundance of Triglycerides], in Serum (PMID 36720419)
- Nicotine affects triglyceride metabolic process, in Serum (PMID 36720419)
- [Nicotine affects triglyceride metabolic process] which results in increased abundance of Triglycerides, in Serum (PMID 36720419)
- GJA1 protein affects the reaction [[Nicotine affects urate metabolic process] which results in increased abundance of Uric Acid], in Serum (PMID 36720419)
- Nicotine affects urate metabolic process, in Serum (PMID 36720419)
- [Nicotine affects urate metabolic process] which results in increased abundance of Uric Acid, in Serum (PMID 36720419)
- GJA1 protein affects the reaction [Nicotine promotes the reaction [15-Hydroxy-11 alpha,9 alpha-(epoxymethano)prosta-5,13-dienoic Acid results in increased vasoconstriction]], in Lung, Arteries (PMID 36720419)
- GJA1 protein affects the reaction [Nicotine promotes the reaction [EDN1 protein results in increased vasoconstriction]], in Lung, Arteries (PMID 36720419)
- GJA1 protein affects the reaction [Nicotine promotes the reaction [Phenylephrine results in increased vasoconstriction]], in Lung, Arteries (PMID 36720419)
- Nicotine affects the reaction [Phenylephrine results in increased vasoconstriction], in Mesenteric Artery, Superior (PMID 32320793)
- Nicotine inhibits the reaction [2-butenal inhibits the reaction [Phenylephrine results in increased vasoconstriction]], in Mesenteric Artery, Superior (PMID 32320793)
- Nicotine promotes the reaction [15-Hydroxy-11 alpha,9 alpha-(epoxymethano)prosta-5,13-dienoic Acid results in increased vasoconstriction], in Lung, Arteries (PMID 36720419)
- Nicotine promotes the reaction [EDN1 protein results in increased vasoconstriction], in Lung, Arteries (PMID 36720419)
- Nicotine promotes the reaction [Phenylephrine results in increased vasoconstriction], in Lung, Arteries (PMID 36720419)
- GJA1 protein affects the reaction [Nicotine inhibits the reaction [Acetylcholine results in increased vasodilation]], in Lung, Arteries (PMID 36720419)
- GJA1 protein affects the reaction [Nicotine inhibits the reaction [Isoproterenol results in increased vasodilation]], in Lung, Arteries (PMID 36720419)
- GJA1 protein affects the reaction [Nicotine inhibits the reaction [Nitroprusside results in increased vasodilation]], in Lung, Arteries (PMID 36720419)
- Nicotine inhibits the reaction [Acetylcholine results in increased vasodilation], in Lung, Arteries (PMID 36720419)
- Nicotine inhibits the reaction [Isoproterenol results in increased vasodilation], in Lung, Arteries (PMID 36720419)
- Nicotine inhibits the reaction [Nitroprusside results in increased vasodilation], in Lung, Arteries (PMID 36720419)
- Nicotine inhibits the reaction [1-Methyl-4-phenyl-1,2,3,6-tetrahydropyridine results in increased xenobiotic metabolic process], in Corpus Striatum (PMID 19594327)
- Nicotine inhibits the reaction [[1-Methyl-4-phenyl-1,2,3,6-tetrahydropyridine results in increased xenobiotic metabolic process] which results in increased abundance of 1-Methyl-4-phenylpyridinium], in Corpus Striatum (PMID 19594327)
